1-hexadecanoyl-2-(9Z-octadecenoyl)-sn-glycero-3-phosphoethanolamine + H2O = 1-hexadecanoyl-2-(9Z-octadecenoyl)-sn-glycerol + phosphoethanolamine + H(+)
Rhea reaction RHEA:86395

Left side:
- 1-hexadecanoyl-2-(9Z-octadecenoyl)-sn-glycero-3-phosphoethanolamine [1-hexadecanoyl-2-(9Z-octadecenoyl)-sn-glycero-3-phosphoethanolamine zwitterion]: CHEBI:73007; formula C39H76NO8P, charge 0; SMILES CCCCCCCC/C=C\CCCCCCCC(=O)O[C@H](COC(=O)CCCCCCCCCCCCCCC)COP(=O)([O-])OCC[NH3+]
- H2O [water]: CHEBI:15377; formula H2O, charge 0; SMILES O
Right side:
- 1-hexadecanoyl-2-(9Z-octadecenoyl)-sn-glycerol [1-palmitoyl-2-oleoyl-sn-glycerol]: CHEBI:75466; formula C37H70O5, charge 0; SMILES CCCCCCCC/C=C\CCCCCCCC(=O)O[C@@H](CO)COC(=O)CCCCCCCCCCCCCCC
- phosphoethanolamine [O-phosphonatoethanaminium(1−)]: CHEBI:58190; formula C2H7NO4P, charge -1; SMILES [NH3+]CCOP(=O)([O-])[O-]
- H(+) [hydron]: CHEBI:15378; formula H, charge 1; SMILES [H+]
Reaction SMILES (left to right): [H][C@@](COC(=O)CCCCCCCCCCCCCCC)(COP(=O)([O-])OCC[NH3+])OC(=O)CCCCCCC/C=C\CCCCCCCC.[H]O[H]>>CCCCCCCC/C=C\CCCCCCCC(=O)O[C@@H](CO)COC(=O)CCCCCCCCCCCCCCC.[NH3+]CCOP(=O)([O-])[O-].[H+]
Status: approved, chemically balanced.
Specific form of: a 1,2-diacyl-sn-glycero-3-phosphoethanolamine + H2O = phosphoethanolamine + a 1,2-diacyl-sn-glycerol + H(+) (RHEA:78951)

Enzymes curated in Swiss-Prot (9 proteins, 6 organisms):
- Homo sapiens (Human): SGMS1, Phosphatidylcholine:ceramide cholinephosphotransferase 1 (Q86VZ5; physiological direction left-to-right; experimental; PMID:37715942); SGMS2, Phosphatidylcholine:ceramide cholinephosphotransferase 2 (Q8NHU3; physiological direction left-to-right; experimental; PMID:39510177)
- Gallus gallus (Chicken): SGMS1, Phosphatidylcholine:ceramide cholinephosphotransferase 1 (Q7T3T4; physiological direction left-to-right; by similarity)
- Macaca fascicularis (Crab-eating macaque) (Cynomolgus monkey): SGMS2, Phosphatidylcholine:ceramide cholinephosphotransferase 2 (Q4R763; physiological direction left-to-right; by similarity)
- Mus musculus (Mouse): Sgms1, Phosphatidylcholine:ceramide cholinephosphotransferase 1 (Q8VCQ6; physiological direction left-to-right; by similarity); Sgms2, Phosphatidylcholine:ceramide cholinephosphotransferase 2 (Q9D4B1; physiological direction left-to-right; by similarity)
- Rattus norvegicus (Rat): Sgms2, Phosphatidylcholine:ceramide cholinephosphotransferase 2 (Q4JM44; physiological direction left-to-right; by similarity); Sgms1, Phosphatidylcholine:ceramide cholinephosphotransferase 1 (Q7TSX5; physiological direction left-to-right; by similarity)
- Sus scrofa (Pig): SGMS1, Phosphatidylcholine:ceramide cholinephosphotransferase 1 (A0AAS4; physiological direction left-to-right; by similarity)

Literature: PMID:33621517
